Text mining of the figure suggests these Homo sapiens genes: SDHB, PCCA, PCCB

Caption: A diagram showing the relationship among ischemia, branched-chain amino acids, odd-chain fatty acids, and methylmalonyl-CoA mutase metabolism. The inhibitory sites of methylmalonic acid on succinate dehydrogenase (SDH) in the Kreb’s cycle and the electron transport chain are also pictured. Methylmalonic acid and malonate are found in brain, inhibit SDH, and can produce brain lesions at high concentrations. 3-Nitropropionic acid (3-NPA) is an exogenous toxin that inhibits SDH and also produces brain lesions. Adashed line is used between ischemia and odd-chain fatty acids to indicate a likely but unproven pathway.
Paper: Methylmalonyl-CoA Mutase Induction by Cerebral Ischemia and Neurotoxicity of the Mitochondrial Toxin Methylmalonic Acid. Purnima Narasimhan, et al. J Neurosci. 1996 Nov 15;16(22):7336-7346. PMC6578931, Fig. 9
Pathway figure: A diagram showing the relationship among ischemia, branched-chain amino acids, odd-chain fatty acids, and methylmalonyl-CoA mutase metabolism
